EC 4.2.3.214: dolasta-1(15),8-diene synthase

Reaction catalysed:
- (2E,6E,10E)-geranylgeranyl diphosphate = (5R,12R,14S)-dolasta-1(15),8-diene + diphosphate
Comments:
- Isolated from Colletotrichum gloeosporioides, a pathogenic fungus that causes bitter rot in variety of crops.
Class: Lyases (EC 4.-.-.-) > Carbon-oxygen lyases (EC 4.2.-.-) > Acting on phosphates (EC 4.2.3.-)
Rhea reactions: (2E,6E,10E)-geranylgeranyl diphosphate = (5R,12R,14S)-dolasta-1(15),8-diene + diphosphate (RHEA:77963)
Cofactors recorded on its proteins: Mg(2+) (1)

Swiss-Prot proteins (1 in 1 organisms):
- Colletotrichum gloeosporioides (Anthracnose fungus) (Glomerella cingulata): CgDS (P9WEV7)
